Pathway figure: Wnt Signaling Pathways: canonical (Wnt/Beta-catenin) and non-canonical (Wnt/planar cell polarity, PCP and Wnt/Ca2+) pathways
Paper: Wnt Signaling and Circular RNAs in Esophageal and Gastric Cancers: Opportunities for Early Detection and Targeted Therapy. Piotr Paweł Chmielewski, et al. J Clin Med. 2025 Jul;14(13). PMC12251215, F2
Candidate Homo sapiens genes, from OCR of the figure and alias matching: APC, LRP5, LRP6, ROR2, ROR1, RAC1, DAAM1, CTNNB1, RHOA

Caption: Overview of Wnt Signaling Pathways: canonical (Wnt/β-catenin) and non-canonical (Wnt/planar cell polarity, PCP and Wnt/Ca2+) pathways. In the absence of Wnt ligands, β-catenin is phosphorylated by the destruction complex, which consists of Axin, adenomatous polyposis coli (APC), glycogen synthase kinase 3β (GSK3β), and casein kinase 1α (CK1α). Phosphorylated β-catenin is recognized by β-transducin repeat-containing proteins (β-TrCP), ubiquitinated and targeted for proteasomal degradation. As a result, Wnt target genes are repressed by TCF/LEF transcription factors complexed with corepressors such as TLE/Groucho. Upon Wnt ligand binding to Frizzled receptors and LRP5/6 co-receptors, LRP phosphorylation promotes the recruitment of Disheveled (DVL) to the plasma membrane. Activated DVL disrupts the destruction complex, preventing β-catenin degradation. Stabilized β-catenin accumulates in the cytoplasm and translocates into the nucleus, where it displaces TLE/Groucho from TCF/LEF, forming an active transcriptional complex. This complex, assisted by co-activators, including CBP/p300, BCL9, Pygo, and BRG1, induces the expression of Wnt target genes. Noncanonical Wnt signaling (Wnt/PCP and Wnt/Ca2+) activates DVL-associated activator of morphogenesis 1 (Daam1), RhoA–Rho-associated kinase (ROCK), and Rac1–c-Jun N-terminal kinase (JNK), inducing cytoskeletal remodeling. The Wnt/Ca2+ pathway signals via phospholipase C, diacylglycerol (DAG), inositol trisphosphate (IP3), and Ca2+, which inhibits cyclic guanosine monophosphate (cGMP) while activating protein kinase C (PKC), calmodulin-dependent kinase II (CaMKII), nuclear factor of activated T cells (NFAT), cyclic AMP response element-binding (CREB) protein, nuclear factor kappa B (NF-κB), and activator protein 1 (AP-1)
